Oxidative phosphorylation in Stutzerimonas stutzeri (Pseudomonas stutzeri)

Class: Energy metabolism

Member: Cbb3-type cytochrome c oxidase subunit CcoN1, gene ccoN1, UniProt D9IA43, EC 7.1.1.9
  4 Fe(II)-[cytochrome c] + O2 + 8 H(+)(in) = 4 Fe(III)-[cytochrome c] + 2 H2O + 4 H(+)(out) [RHEA:11436]
  Cofactors: Cu(2+), heme b
  Location: Cell inner membrane; Multi-pass membrane protein
  Evidence for the pathway: curator inference
Member: Cbb3-type cytochrome c oxidase subunit CcoP1, gene ccoP1, UniProt D9IA45
  Cofactors: heme c
  Location: Cell inner membrane; Multi-pass membrane protein
  Function: C-type cytochrome. Part of the cbb3-type cytochrome c oxidase complex. CcoP subunit is required for transferring electrons from donor cytochrome c via its heme groups to CcoO subunit. From there, electrons are shuttled to the catalytic binuclear center of CcoN subunit where oxygen reduction takes place. The complex also functions as a proton pump (By similarity).
  Evidence for the pathway: by similarity
Member: Cbb3-type cytochrome c oxidase subunit CcoP2, gene ccoP2, UniProt Q8KS19
  Cofactors: heme c
  Location: Cell inner membrane; Multi-pass membrane protein
  Function: C-type cytochrome. Part of the cbb3-type cytochrome c oxidase complex. CcoP subunit is required for transferring electrons from donor cytochrome c via its heme groups to CcoO subunit. From there, electrons are shuttled to the catalytic binuclear center of CcoN subunit where oxygen reduction takes place. The complex also functions as a proton pump.
  Evidence for the pathway: by similarity
